# 46, XX Testicular Disorders of Sex Development
Organism: Homo sapiens
Source: DisGeNet, disease

Members (5):
NR0B1, NR5A1, SOX3, SOX9, SRY